Organism: Akkermansia muciniphila (strain ATCC BAA-835 / DSM 22959 / JCM 33894 / BCRC 81048 / CCUG 64013 / CIP 107961 / Muc)

Sub-pathway: 4-methyl-5-(2-phosphoethyl)-thiazole from 5-(2-hydroxyethyl)-4-methylthiazole
Step 1 of 1: Hydroxyethylthiazole kinase, gene thiM (Amuc_2016), UniProt B2UP55, EC 2.7.1.50
  5-(2-hydroxyethyl)-4-methylthiazole + ATP = 4-methyl-5-(2-phosphooxyethyl)-thiazole + ADP + H(+) [RHEA:24212]
  Cofactors: Mg(2+)
  Evidence for the pathway: by sequence model

Pathway: thiamine diphosphate biosynthesis (cofactor biosynthesis) in Akkermansia muciniphila (strain ATCC BAA-835 / DSM 22959 / JCM 33894 / BCRC 81048 / CCUG 64013 / CIP 107961 / Muc).
